EC 2.4.1.338: validoxylamine A glucosyltransferase

Class: Transferases (EC 2.-.-.-) > Glycosyltransferases (EC 2.4.-.-) > Hexosyltransferases (EC 2.4.1.-)
Reaction catalysed:
- validoxylamine A + UDP-alpha-D-glucose = validamycin A + UDP + H(+)
Rhea reactions: validoxylamine A + UDP-alpha-D-glucose = validamycin A + UDP + H(+) (RHEA:49388)
Comments:
- The enzyme, characterized from the bacterium Streptomyces hygroscopicus subsp. limoneus, catalyzes the ultimate step in the biosynthesis of the antifungal agent validamycin A.
Cofactors recorded on its proteins: Mn(2+) (2)

Swiss-Prot proteins (2 in 2 organisms):
- Streptomyces hygroscopicus subsp. jinggangensis (strain 5008): valG (H2K893)
- Streptomyces hygroscopicus subsp. limoneus: vldK (Q15JF5)
